# Chorismate synthase (ARO2, YGL148W, UniProt P28777); also called 5-enolpyruvylshikimate-3-phosphate phospholyase

Organism: Saccharomyces cerevisiae S288C
EC: 1.5.1.38, 4.2.3.5
General function: Involved in chorismate synthase activity
Specific function: 5-O-(1-carboxyvinyl)-3-phosphoshikimate = chorismate + phosphate

## Pathways
Phenylalanine, tyrosine and tryptophan biosynthesis (ec00400)

## Reactions
5-O-(1-carboxyvinyl)-3-phosphoshikimic acid => Chorismate + phosphate

## Metabolites
Chorismate; 5-O-(1-carboxyvinyl)-3-phosphoshikimic acid; phosphate

## Gene Ontology
Function: lyase activity; carbon-oxygen lyase activity; carbon-oxygen lyase activity, acting on phosphates; chorismate synthase activity; catalytic activity
Process: cellular metabolic process; cellular amino acid and derivative metabolic process; cellular amino acid metabolic process; cellular amino acid biosynthetic process; aromatic amino acid family biosynthetic process; metabolic process

## References
PMID 1837329, PMID 9046099, PMID 9169869, PMID 14562106, PMID 18407956